Regulon: BAV2922 regulon
Species: Bordetella bronchiseptica RB50
Database: RegPrecise 3
Biological process: Metabolite transport
Regulator family: GntR/MocR
Regulator locus tag: BB4262
Regulog: BAV2922 - Alcaligenaceae
Regulator type: Transcription factor
Size: 2 genes in 1 operons
Method: comparative genomics reconstruction; positions are relative to the first gene's start codon

Regulated operons:
Operon PF00892-PF01810
  Site: CAACTGTCATG-(10)-CAGGCCAGTGA-(15)-AAAGTGTACCG-(0)-GTACTGTACCG at -153 (score 19)
  PF00892 (BB4263): Permease of the drug/metabolite transporter (DMT) superfamily
  PF01810 (BB4264): Transporter, LysE family
